3beta-hydroxyparthenolide (cpd33521) in ModelSEED biochemistry

formula C15H20O4, charge 0, mass 264.321; SMILES C=C1C(=O)O[C@@H]2[C@H]3O[C@]3(C)[C@@H](O)C/C=C(/C)CC[C@@H]12; InChIKey BBXAUSVGMAQCDJ-ZYRNSQCUSA-N

MetaCyc CPD-16767; ChEBI 144561

Formed in:
- O2 + Reduced flavin + parthenolide <=> H2O + H+ + Flavin + 3beta-hydroxyparthenolide (rxn44613)
- O2 + parthenolide + reduced [NADPH--hemoprotein reductase] <=> H2O + H+ + 3beta-hydroxyparthenolide + oxidized [NADPH--hemoprotein reductase] (rxn55030)